11Z-3-oxo-icos-11-enoyl-ACPs (cpd37266) in ModelSEED biochemistry

formula C31H54N2O9PRS, charge -2; SMILES *[NH2+][C@@H](COP(=O)([O-])OCC(C)(C)[C@@H](O)C(=O)NCCC(=O)NCCSC(=O)CC(=O)CCCCCCC/C=C\CCCCCCCC)C(*)=O

Synonyms: an (11Z)-3-oxo-icos-11-enoyl-[acp]

MetaCyc 11Z-3-oxo-icos-11-enoyl-ACPs

Formed in:
- Malonyl-acyl-carrierprotein- + Oleoyl-ACPs <=> CO2 + ACP + 11Z-3-oxo-icos-11-enoyl-ACPs (rxn42807)
- NADP + 3R-11Z-3-hydroxy-icos-11-enoyl-ACPs <=> NADPH + 11Z-3-oxo-icos-11-enoyl-ACPs (rxn45206)